Equation: 2-cis-(+)-abscisate + reduced [NADPH--hemoprotein reductase] + O2 = (+)-8'-hydroxyabscisate + oxidized [NADPH--hemoprotein reductase] + H2O + H(+)
Left side:
- 2-cis-(+)-abscisate [(+)-abscisate]: CHEBI:37569; formula C15H19O4, charge -1; SMILES CC1=CC(=O)CC(C)(C)[C@@]1(O)/C=C/C(C)=C\C(=O)[O-]
- reduced [NADPH--hemoprotein reductase]: GENERIC:11964; reactive part FMNH2 (CHEBI:57618)
- O2 [dioxygen]: CHEBI:15379; formula O2, charge 0; SMILES O=O
Right side:
- (+)-8'-hydroxyabscisate: CHEBI:58490; formula C15H19O5, charge -1; SMILES CC1=CC(=O)C[C@](C)(CO)[C@@]1(O)/C=C/C(C)=C\C(=O)[O-]
- oxidized [NADPH--hemoprotein reductase]: GENERIC:11965; reactive part FMN (CHEBI:58210)
- H2O [water]: CHEBI:15377; formula H2O, charge 0; SMILES O
- H(+) [hydron]: CHEBI:15378; formula H, charge 1; SMILES [H+]
Reaction SMILES (left to right): CC1=CC(=O)CC(C)(C)[C@@]1(O)/C=C/C(C)=C\C(=O)[O-].CC1=C(C)C=C2C(=C1)NC1=C(NC(=O)NC1=O)N2C[C@H](O)[C@H](O)[C@H](O)COP(=O)([O-])[O-].O=O>>CC1=CC(=O)C[C@](C)(CO)[C@@]1(O)/C=C/C(C)=C\C(=O)[O-].CC1=C(C)C=C2C(=C1)/N=C1/C(=O)[N-]C(=O)N=C1N2C[C@H](O)[C@H](O)[C@H](O)COP(=O)([O-])[O-].[H]O[H].[H+]
Status: approved, chemically balanced.

Enzymes curated in Swiss-Prot (12 proteins, 4 organisms):
- Arabidopsis thaliana (Mouse-ear cress): CYP707A2 (O81077; by similarity); CYP707A1 (Q949P1; experimental; PMID:15064374); CYP707A3 (Q9FH76; by similarity); CYP707A4 (Q9LJK2; by similarity)
- Oryza sativa subsp. indica (Rice): CYP707A7 (A2Z212; by similarity); CYP707A6 (Q09J78; by similarity); CYP707A5 (Q09J79; by similarity)
- Oryza sativa subsp. japonica (Rice): CYP707A5 (Q05JG2; by similarity); CYP707A7 (Q0J185; by similarity); CYP707A6 (Q6ZDE3; by similarity)
- Solanum lycopersicum (Tomato) (Lycopersicon esculentum): CYP707A1 (A9QNE7; by similarity); CYP707A2 (K4CI52; by similarity)

Literature: PMID:9808729, PMID:15064374

Enzyme classification: EC 1.14.14.137, (+)-abscisic acid 8'-hydroxylase
Gene Ontology function: GO:0010295 (+)-abscisic acid 8'-hydroxylase activity
Cross-references: MetaCyc 1.14.13.93-RXN; KEGG R07202
Rhea entry RHEA:12897.
